ADH5, alcohol dehydrogenase 5 (class III), chi polypeptide (Homo sapiens)

Lipid-related gene in the LIPID MAPS Proteome Database (LMP000519). Gene ID 128. UniProt P11766.

Synonyms: ADH-3; ADHX; FALDH; FDH; GSH-FDH; GSNOR
Map Location: 4q23
EC Number: 1.1.1.1
Summary: This gene encodes a member of the alcohol dehydrogenase family. Members of this family metabolize a wide variety of substrates, including ethanol, retinol, other aliphatic alcohols, hydroxysteroids, and lipid peroxidation products. The encoded protein forms a homodimer. It has virtually no activity for ethanol oxidation, but exhibits high activity for oxidation of long-chain primary alcohols and for oxidation of S-hydroxymethyl-glutathione, a spontaneous adduct between formaldehyde and glutathione. This enzyme is an important component of cellular metabolism for the elimination of formaldehyde, a potent irritant and sensitizing agent that causes lacrymation, rhinitis, pharyngitis, and contact dermatitis. The human genome contains several non-transcribed pseudogenes related to this gene. [provided by RefSeq, Oct 2008]
Catalytic Activity: An alcohol + NAD(+) = an aldehyde or ketone + NADH.
Catalytic Activity: S-(hydroxymethyl)glutathione + NAD(P)(+) = S- formylglutathione + NAD(P)H.
Cofactor: Name=Zn(2+); Xref=ChEBI
Function: Class-III ADH is remarkably ineffective in oxidizing ethanol, but it readily catalyzes the oxidation of long-chain primary alcohols and the oxidation of S-(hydroxymethyl) glutathione.
Similarity: Belongs to the zinc-containing alcohol dehydrogenase family. Class-III subfamily.
Subcellular Location: Cytoplasm.
Subunit: Homodimer.
KEGG pathways: Carbon metabolism; Chemical carcinogenesis; Degradation of aromatic compounds; Glycolysis / Gluconeogenesis
GO function: S-(hydroxymethyl)glutathione dehydrogenase activity (TAS); alcohol dehydrogenase (NAD) activity (IEA); electron carrier activity (TAS); fatty acid binding (IDA); formaldehyde dehydrogenase activity (IDA); zinc ion binding (IDA)
GO process: aging (IEA); ethanol catabolic process (IEA); ethanol oxidation (IEA); formaldehyde catabolic process (IEA); peptidyl-cysteine S-nitrosylation (IEA); positive regulation of blood pressure (IEA); respiratory system process (IEA); response to lipopolysaccharide (IEA); response to nitrosative stress (IEA); response to redox state (IDA); retinoid metabolic process (IEA)
GO component: extracellular vesicular exosome (IDA); mitochondrion (IEA); nucleus (IEA)
Domains: Alcohol dehydrogenase GroES-like; Alcohol dehydrogenase class III/S-(hydroxymethyl)glutathione dehydrogenase; Alcohol dehydrogenase superfamily, zinc-type; Alcohol dehydrogenase, C-terminal; Alcohol dehydrogenase, zinc-type, conserved site; GroES (chaperonin 10)-like; NAD(P)-binding domain